EC 3.2.1.113: mannosyl-oligosaccharide 1,2-alpha-mannosidase (BRENDA) (part 3 of 3)
Reaction: Hydrolysis of the terminal (1->2)-linked alpha-D-mannose residues in the oligo-mannose oligosaccharide Man9(GlcNAc)2

Hu, S.; Jiang, L.B.; Zou, X.J.; Yi, W.; Tian, D.Y. Hepatitis B virus upregulates host expression of alpha-1,2-mannosidases via the PPARalpha pathway (2016), World J. Gastroenterol., 22, 9534-9543 .
Organisms: Homo sapiens
Protein: MAN1A2 (O60476), MAN1A1 (P33908), MAN1C1 (Q9NR34), MAN1B1 (Q9UKM7)
Source tissue: Hep-G2 cell; Hep-G2/2.15 cell; Hep-N10 cell; HepAD38 cell; hepatoma cell (HepG2, HepG2.2.15, AD38, and N10); liver
Variants: up (hepatitis B virus upregulates host expression of class I alpha-1,2-mannosidases via the PPARalpha pathway. Hepatitis B virus increases the expression of alpha-mannosidases both in vitro and in vivo via activation of the PPARalpha pathway by its envelope protein)
Application: medicine (the class I alpha-mannosidases can be used as drug targets to inhibit the demannosylation of HBV, thereby improving the binding of the virus to DC-SIGN and disrupting the immune tolerance to prevent and treat viral infection)
Names used: MAN1A1; MAN1A2; MAN1B1; MAN1C1

Mulakala, C.; Nerinckx, W.; Reilly, P. The fate of beta-D-mannopyranose after its formation by endoplasmic reticulum alpha-(1->2)-mannosidase I catalysis (2007), Carbohydr. Res., 342, 163-169 .
Organisms: Saccharomyces cerevisiae
Natural substrates and products: Man9GlcNAc2 + H2O -> Man8GlcNAc2 (isomer 8A1,2,3B1,3) + D-mannose
Localisation: endoplasmic reticulum
Names used: alpha-(1->2)-mannosidase I; ManI

Cantu, D.; Nerinckx, W.; Reilly, P. Theory and computation show that Asp463 is the catalytic proton donor in human endoplasmic reticulum alpha-(1->2)-mannosidase I (2008), Carbohydr. Res., 343, 2235-2242 .
Organisms: Homo sapiens
Protein: MAN1B1 (Q9UKM7)
Natural substrates and products: Man9GlcNAc2 + H2O -> Man8GlcNAc2 (isomer 8A1,2,3B1,3) + D-mannose
Localisation: endoplasmic reticulum
Variants: D463N (the mutant shows 0.1% of wild type catalytic efficiency); D463N/E599Q (the mutant shows 0.0003% of wild type catalytic efficiency); E330Q (the mutant shows 3.5% of wild type catalytic efficiency); E330Q/E599Q (the mutant shows 0.006% of wild type catalytic efficiency); E599Q (the mutant shows 0.0005% of wild type catalytic efficiency)
Names used: alpha-(1->2)-mannosidase I; ManI

Massaad, M.; Franzusoff, A.; Herscovics, A. The processing alpha1,2-mannosidase of Saccharomyces cerevisiae depends on Rer1p for its localization in the endoplasmic reticulum (1999), Eur. J. Cell Biol., 78, 435-440 .
Organisms: Saccharomyces cerevisiae, Saccharomyces cerevisiae TH2-lOD
Natural substrates and products: Man9GlcNAc2 + H2O -> Man8GlcNAc2 (isomer 8A1,2,3B1,3) + D-mannose [Saccharomyces cerevisiae, Saccharomyces cerevisiae TH2-lOD]
Localisation: endoplasmic reticulum (the endoplasmic reticulum localization of the enzyme in wild type cells depends on Redp for retrieval from an early Golgi compartment) [Saccharomyces cerevisiae]
Subunits: x * 63000, SDS-PAGE [Saccharomyces cerevisiae]
Names used: alpha1,2-mannosidase [Saccharomyces cerevisiae]; Mns1p [Saccharomyces cerevisiae]

Mora-Montes, H.; Lopez-Romero, E.; Zinker, S.; Ponce-Noyola, P.; Flores-Carreon, A. Purification of soluble alpha1,2-mannosidase from Candida albicans CAI-4 (2006), FEMS Microbiol. Lett., 256, 50-56 .
Organisms: Candida albicans, Candida albicans CAI-4
Substrates and products: 4-methylumbelliferyl alpha-D-mannopyranoside + H2O -> 4-methylumbelliferone + alpha-D-mannopyranose [Candida albicans, Candida albicans CAI-4]; Man9GlcNAc2-Asn + 4 H2O -> Man5GlcNAc2-Asn + 4 beta-D-mannose [Candida albicans, Candida albicans CAI-4]; Man9GlcNAc2-Asn + H2O -> Man8GlcNAc2-Asn (isomer 8A1,2,3B1,3) + D-mannose [Candida albicans, Candida albicans CAI-4]
Inhibitors (-): 1-deoxymannojirimycin [Candida albicans]; swainsonine [Candida albicans]
IC50: 0.23 mM for 1-deoxymannojirimycin (at pH 6.0 in 50 mM Tris-MES and at 37°C) [Candida albicans]; 0.47 mM for swainsonine (at pH 6.0 in 50 mM Tris-MES and at 37°C) [Candida albicans]
KM: 0.09 mM for 4-methylumbelliferyl alpha-D-mannopyranoside (at pH 6.0 in 50 mM Tris-MES and at 37°C) [Candida albicans]
Localisation: soluble [Candida albicans]
Subunits: x * 52000, SDS-PAGE [Candida albicans]
Purification: Sepharose CL6B column chromatography, DEAE Bio-Gel A column chromatography, Concanavalin A-Sepharose column chromatography, and Sephadex G-25 gel filtration [Candida albicans]
Names used: alpha1,2-mannosidase [Candida albicans]

Ziegler, F.; Trimble, R. Glycoprotein biosynthesis in yeast Purification and characterization of the endoplasmic reticulum Man9 processing alpha-mannosidase (1991), Glycobiology, 1, 605-612 .
Organisms: Saccharomyces cerevisiae
Natural substrates and products: Man9GlcNAc2 + H2O -> Man8GlcNAc2 (isomer 8A1,2,3B1,3) + D-mannose
Substrates and products: Glc3Man9GlcNAc2 from oligosaccharide-lipid + H2O -> ? (good substrate); lipid-linked Man7GlcNAc2 (isomer 7A1,3B1,3) + H2O -> ? (10% activity compared to Man9GlcNAc2); Man9GlcNAc2-[thyroglobulin] + H2O -> Man8GlcNAc2-[thyroglobulin] + D-mannose (good substrate); the enzyme does not hydrolyze invertase Man9GlcNAc, Manlalpha2ManlalphaOCH3 or 4-nitrophenyl alpha-D-mannopyranoside
Metals and ions: Ca2+ (0.01 mM Ca2+ stimulates the enzyme activity to 77%, while 0.1 mM Ca2+ restores nearly 90% of the original activity); not stimulated by Mg2+ or Mn2+; Zn2+ (0.1 mM Zn2+ stimulates the enzyme activity by 30%)
Inhibitors (-): EGTA (complete inhibition at 5 mM)
KM: 0.2 mM for Man9GlcNAc2-[thyroglobulin] (at pH 6.5, temperature not specified in the publication)
Localisation: endoplasmic reticulum; microsome
Post-translational modification: glycoprotein
Subunits: heterodimer (1 * 43700 + 1 * 22300, calculated from amino acid sequence); heterodimer (1 * 44000 + 1 * 23000, SDS-PAGE)
Molecular weight: 66000 Da (gel filtration)
pH optimum: 6.5
pH range: 6-6.8 (50% of the enzyme activity remains at pH 6.0 and 6.8, and activity falls off rapidly above and below these values)
pI: 5.3 (isoelectric focusing)
Stability: trypsin digestion of intact, osmotically supported membranes has no effect on the subsequent release of active enzyme by CHAPS, while digestion in the presence of CHAPS with trypsin at only 0.01 mg/ml inactivates more than 80% of the enzyme during the 1 h incubation
Storage: 25°C, in 1 mM CHAPS at pH 6.5-6.7, several days, about 50% loss of activity; 4°C, in 1 mM CHAPS at pH 6.5-6.7, several weeks, no loss of activity
Purification: Q-Sepharose column chromatography and TSK 3000 matrix gel filtration
Names used: Man9 processing alpha-mannosidase; Man9-alpha-mannosidase

Lal, A.; Pang, P.; Kalelkar, S.; Romero, P.A.; Herscovics, A.; Moremen, K.W. Substrate specificities of recombinant murine Golgi alpha-1,2-mannosidases IA and IB and comparison with endoplasmic reticulum and Golgi processing alpha-1,2-mannosidases (1998), Glycobiology, 8, 981-995 .
Organisms: Mus musculus
Protein: Man1a2 (P39098), Man1a1 (P45700) (Man1a2 (P39098): isoform Man1a2; Man1a1 (P45700): isoform Man1a1)
Substrates and products: alpha-D-Man-(1->2)-alpha-D-Man-(1->2)-alpha-D-Man-(1->3)-[alpha-D-Man-(1->2)-alpha-D-Man-(1->3)-[alpha-D-Man-(1->2)-alpha-D-Man-(1->6)]-alpha-D-Man-(1->6)]-alpha-D-Man-(1->4)-beta-D-GlcNAc-(1->4)-beta-D-GlcNAc-N-Asn-[protein] + 4 H2O -> alpha-D-Man-(1->3)-[alpha-D-Man-(1->3)-[alpha-D-Man-(1->6)]-alpha-D-Man-(1->6)]-alpha-D-Man-(1->4)-beta-D-GlcNAc-(1->4)-beta-D-GlcNAc-N-Asn-[protein] + 4 beta-D-mannopyranose; enzyme is an inverting glycosidase
Metals and ions: presence of divalent cation required
Cloning: expression in Pichia pastoris
Names used: MAN1A1; MAN1A2

Yoshida, T.; Kato, Y.; Asada, Y.; Nakajima, T. Filamentous fungus Aspergillus oryzae has two types of alpha-1,2-mannosidases, one of which is a microsomal enzyme that removes a single mannose residue from Man9GlcNAc2 (2000), Glycoconj. J., 17, 745-748 .
Organisms: Aspergillus oryzae
Natural substrates and products: Man9GlcNAc2-pyridylamine + H2O -> Man8GlcNAc2-pyridylamine (isomer 8A1,2,3B1,3) + D-mannose
Metals and ions: Ca2+ (10 mM used in assay conditions)
Inhibitors (-): EDTA (complete inhibition at 10 mM); kifunensine
IC50: 0.00005-0.0001 mM for kifunensine (at pH 7.0 and 30°C)
Localisation: microsome
pH optimum: 7 (in 100 mM PIPES buffer)
pH range: 5.5-8 (41% activity at pH 5.5, 100% activity at pH 7.0, and 18% activity at pH 8.0)
Names used: alpha-1,2-mannosidase

Pan, Y.T.; Kaushal, G.P.; Papandreou, G.; Ganem, B.; Elbein, A.D. D-Mannonolactam amidrazone. A new mannosidase inhibitor that also inhibits the endoplasmic reticulum or cytoplasmic alpha-mannosidase (1992), J. Biol. Chem., 267, 8313-8318 .
Organisms: Oryctolagus cuniculus, Vigna radiata var. radiata
Substrates and products: alpha-D-Man-(1->2)-alpha-D-Man-(1->2)-alpha-D-Man-(1->3)-[alpha-D-Man-(1->2)-alpha-D-Man-(1->3)-[alpha-D-Man-(1->2)-alpha-D-Man-(1->6)]-alpha-D-Man-(1->6)]-alpha-D-Man-(1->4)-beta-D-GlcNAc-(1->4)-beta-D-GlcNAc-N-Asn-[protein] + 4 H2O -> alpha-D-Man-(1->3)-[alpha-D-Man-(1->3)-[alpha-D-Man-(1->6)]-alpha-D-Man-(1->6)]-alpha-D-Man-(1->4)-beta-D-GlcNAc-(1->4)-beta-D-GlcNAc-N-Asn-[protein] + 4 beta-D-mannopyranose [Vigna radiata var. radiata, Oryctolagus cuniculus]
Inhibitors (-): D-mannonolactam amidrazone (inhibitor is a mimic of the mannopyranosyl cation and acts as a potent broad spectrum mannosidase inhibitor. In the presence of mannonoamidrazone, most of the oligosaccharides are not processed beyond the high mannose structure) [Oryctolagus cuniculus]; D-mannonolactam amidrazone (inhibitor is a mimic of the mannopyranosyl cation and acts as a potent broad spectrum mannosidase inhibitor. It is inactive against processing glucosidases I and II) [Vigna radiata var. radiata]; not inhibitory up to 0.25 mM: mannostatin A [Vigna radiata var. radiata]
IC50: 0.003 mM for D-mannonolactam amidrazone (pH not specified in the publication, temperature not specified in the publication) [Oryctolagus cuniculus]; 0.004 mM for D-mannonolactam amidrazone (pH not specified in the publication, temperature not specified in the publication) [Vigna radiata var. radiata]
Source tissue: MDCK cell [Oryctolagus cuniculus]

Gonzalez, D.; Karaveg, K.; Vandersall-Nairn, A.; Lal, A.; Moremen, K. Identification, expression, and characterization of a cDNA encoding human endoplasmic reticulum mannosidase I, the enzyme that catalyzes the first mannose trimming step in mammalian Asn-linked oligosaccharide biosynthesis (1999), J. Biol. Chem., 274, 21375-21386 .
Organisms: Homo sapiens
Protein: MAN1B1 (Q9UKM7)
Natural substrates and products: Man9GlcNAc2-Asn + H2O -> Man8GlcNAc2-Asn (isomer 8A1,2,3B1,3) + D-mannose
Substrates and products: Man9GlcNAc2-pyridylamine + H2O -> Man8GlcNAc2-pyridylamine (isomer 8A1,2,3B1,3) + D-mannose
Metals and ions: Ca2+ (required)
Inhibitors (-): deoxymannojirimycin; EDTA (the enzyme inhibition by EDTA can be reversed by the addition of Ca2+ and to a lesser extent by Fe2+ and Mn2+); EGTA (the enzyme inhibition by EGTA can be reversed by the addition of Ca2+ and to a lesser extent by Fe2+ and Mn2+); kifunensine; not inhibited by swainsonine
Function: metabolism (the enzyme catalyzes the first mannose trimming step in the processing of mammalian Asn-linked oligosaccharides)
Localisation: endoplasmic reticulum
pH optimum: 7
pH range: 6-8 (the enzyme is active between pH 6.0 and 8.0)
Cloning: enzyme-protein A-fusion protein is expressed in COS cells
Purification: IgG-Sepharose bead chromatography
Names used: alpha1,2-mannosidase I

Lobsanov, Y.D.; Vallee, F.; Imberty, A.; Yoshida, T.; Yip, P.; Herscovics, A.; Howell, P.L. Structure of Penicillium citrinum alpha-1,2-mannosidase reveals the basis for differences in specificity of the endoplasmic reticulum and golgi class I enzymes (2002), J. Biol. Chem., 277, 5620-5630 .
Organisms: Penicillium citrinum
Protein: MSDC (P31723)
Natural substrates and products: Man9GlcNAc2 + H2O -> Man8GlcNAc2 (isomer 8A1,2,3B1,3) + D-mannose
Metals and ions: Ca2+ (required); Ca2+ (inhibitors kifunensine and 1-deoxymannojirimycin bind to the essential Ca2+ ion)
Inhibitors (-): 1-deoxymannojirimycin (modeling of binding to enzyme); kifunensine (modeling of binding to enzyme)
Function: physiological function (comparison of the molecular structure of the Penicillium citrinum Golgi enzyme, and yeast and human endoplasmic reticulum enzymes. There is a greater degree of freedom to bind the oligosaccharide in the active site of the fungal enzyme than in the yeast and human ER alpha1,2-mannosidases)
Subunits: homodimer (x-ray crystallography)
Crystal structure: modeling of structure at 2.2 A resolution; native enzyme and in complexes with the inhibitors 1-deoxymannojirimycin and kifunensine, hanging drop vapor diffusion method, using 17-22% (w/v) polyethylene glycol 6000, 50 mM KH2PO4, pH 4.6
Cloning: expressed in Aspergillus oryzae strain MS2
Purification: ammonium sulfate precipitation and CM-Toyopearl 650M column chromatography
Names used: alpha1,2-mannosidase; msdC

Hosokawa, N.; Tremblay, L.; You, Z.; Herscovics, A.; Wada, I.; Nagata, K. Enhancement of endoplasmic reticulum (ER) degradation of misfolded null Hong Kong alpha1-antitrypsin by human ER mannosidase I (2003), J. Biol. Chem., 278, 26287-26294 .
Organisms: Homo sapiens
Natural substrates and products: Man9GlcNAc2 + H2O -> Man8GlcNAc2 (isomer 8A1,2,3B1,3) + D-mannose
Inhibitors (-): kifunensine
Localisation: endoplasmic reticulum
Cloning: expressed in HEK-293 cells
Names used: alpha1,2-mannosidase; ManI

Akao, T.; Yahara, A.; Sakamoto, K.; Yamada, O.; Akita, O.; Yoshida, T. Lack of endoplasmic reticulum 1,2-alpha-mannosidase activity that trims N-glycan Man9GlcNAc2 to Man8GlcNAc2 isomer B in a manE gene disruptant of Aspergillus oryzae (2012), J. Biosci. Bioeng., 113, 438-441 .
Organisms: Aspergillus oryzae
Natural substrates and products: Man9GlcNAc2 + H2O -> Man8GlcNAc2 (isomer 8A1,2,3B1,3) + D-mannose
Localisation: endoplasmic reticulum; microsome
Names used: class I endoplasmic reticulum 1,2-alpha-mannosidase; ER-Man; manE

Fujiyama, K.; Sakuradani, S.; Moran, D.G.; Yoshida, T.; Seki, T. Effect of alpha-1,2-mannosidic linkage located in a alpha1,3-branch of Man6GlcNAc2 oligosaccharide on enzyme activity of recombinant human Man9-mannosidase produced in Escherichia coli (2001), J. Biosci. Bioeng., 91, 419-421 .
Organisms: Homo sapiens
Substrates and products: alpha-D-Man-(1->2)-alpha-D-Man-(1->2)-alpha-D-Man-(1->3)-[alpha-D-Man-(1->2)-alpha-D-Man-(1->3)-[alpha-D-Man-(1->2)-alpha-D-Man-(1->6)]-alpha-D-Man-(1->6)]-alpha-D-Man-(1->4)-beta-D-GlcNAc-(1->4)-beta-D-GlcNAc-N-Asn-[protein] + 4 H2O -> alpha-D-Man-(1->3)-[alpha-D-Man-(1->3)-[alpha-D-Man-(1->6)]-alpha-D-Man-(1->6)]-alpha-D-Man-(1->4)-beta-D-GlcNAc-(1->4)-beta-D-GlcNAc-N-Asn-[protein] + 4 beta-D-mannopyranose
Function: physiological function (enzyme is capable of rapidly cleaving the terminal mannose linkage of the alpha-1,6-alpha-1,6 branch in the absence of a terminal mannose in the alpha-1,6-alpha-1,3 branch. The enzyme hydrolyzes the alpha-l,2-mannose residues on the alpha-1,3 branch at a rate of approximately 80times faster than it hydrolyzes those on the alpha-1,6 branch)
Source tissue: kidney
Cloning: expression in Escherichia coli

Mora-Montes, H.; Lopez-Romero, E.; Zinker, S.; Ponce-Noyola, P.; Flores-Carreon, A. Heterologous expression and biochemical characterization of an alpha1,2-mannosidase encoded by the Candida albicans MNS1 gene (2008), Mem. Inst. Oswaldo Cruz, 103, 724-730 .
Organisms: Candida albicans, Candida albicans ATCC 26555
Protein: MNS1 (Q8J0Q0) [Candida albicans, Candida albicans ATCC 26555]
Substrates and products: 4-methylumbelliferyl alpha-D-mannopyranoside + H2O -> 4-methylumbelliferone + alpha-D-mannopyranose [Candida albicans, Candida albicans ATCC 26555]; Man9GlcNAc2-Asn + H2O -> Man8GlcNAc2-Asn (isomer 8A1,2,3B1,3) + D-mannose [Candida albicans, Candida albicans ATCC 26555]; the enzyme fails to process Man5GlcNAc2-Asn [Candida albicans, Candida albicans ATCC 26555]
Inhibitors (-): 1-deoxymannojirimycin [Candida albicans]; swainsonine [Candida albicans]
IC50: 0.19 mM for 1-deoxymannojirimycin (at pH 6.0 and 37°C) [Candida albicans]; 0.62 mM for swainsonine (at pH 6.0 and 37°C) [Candida albicans]
KM: 0.07 mM for 4-methylumbelliferyl alpha-D-mannopyranoside (at pH 6.0 and 37°C) [Candida albicans]
Specific activity: 0.0007 µmol/min/mg (crude enzyme, at pH 6.0 and 37°C) [Candida albicans]; 0.1081 µmol/min/mg (after 154fold purification, at pH 6.0 and 37°C) [Candida albicans]
Function: metabolism (the enzyme is involved in the processing of N-linked mannans) [Candida albicans]
Localisation: endoplasmic reticulum [Candida albicans]
Subunits: x * 65000, SDS-PAGE [Candida albicans]
pH optimum: 6 [Candida albicans]
Cloning: expressed in Escherichia coli BL21 Star (DE3) cells [Candida albicans]
Purification: DEAE Bio-Gel A column chromatography and Sephadex G-25 gel filtration [Candida albicans]
Names used: alpha1,2-mannosidase [Candida albicans]; MNS1 [Candida albicans]